Organism: Chromohalobacter israelensis (strain ATCC BAA-138 / DSM 3043 / CIP 106854 / NCIMB 13768 / 1H11) (Chromohalobacter salexigens)

Member: Glucose-6-phosphate isomerase 1, gene pgi1 (Csal_0932), UniProt Q1QZ19, EC 5.3.1.9
  alpha-D-glucose 6-phosphate = beta-D-fructose 6-phosphate [RHEA:11816]
  Location: Cytoplasm
  Function: Catalyzes the reversible isomerization of glucose-6-phosphate to fructose-6-phosphate.
  Evidence for the pathway: by sequence model
Member: Glucose-6-phosphate isomerase 2, gene pgi2 (Csal_2546), UniProt Q1QUG5, EC 5.3.1.9
  alpha-D-glucose 6-phosphate = beta-D-fructose 6-phosphate [RHEA:11816]
  Location: Cytoplasm
  Function: Catalyzes the reversible isomerization of glucose-6-phosphate to fructose-6-phosphate.
  Evidence for the pathway: by sequence model
Member: Triosephosphate isomerase, gene tpiA (Csal_3078), UniProt Q1QSY6, EC 5.3.1.1
  D-glyceraldehyde 3-phosphate = dihydroxyacetone phosphate [RHEA:18585]
  Location: Cytoplasm
  Evidence for the pathway: by sequence model

Pathway: gluconeogenesis (carbohydrate biosynthesis) in Chromohalobacter israelensis (strain ATCC BAA-138 / DSM 3043 / CIP 106854 / NCIMB 13768 / 1H11) (Chromohalobacter salexigens).
